MNXR200052: reaction in the MetaNetX namespace

Reaction: a reduced two electron carrier (MNXM36) + prostaglandin G1 (MNXM740262) = prostaglandin H1 (MNXM740264) + Acceptor (MNXM8975) + H2O (WATER)
Not balanced or not checked.
Compounds:
- a reduced two electron carrier (MNXM36; metacycM:Donor-H2), H4*, charge 0, SMILES [H][*]([H])([H])[H]
- prostaglandin G1 (MNXM740262; chebi:133084), C20H33O6, charge -1, SMILES CCCCC[C@@H](/C=C/[C@@H]1[C@@H](CCCCCCC(=O)[O-])[C@@H]2C[C@H]1OO2)OO
- prostaglandin H1 (MNXM740264; chebi:90793), C20H33O5, charge -1, SMILES CCCCC[C@H](O)/C=C/[C@@H]1[C@@H](CCCCCCC(=O)[O-])[C@@H]2C[C@H]1OO2
- Acceptor (MNXM8975; keggC:C00028)
- H2O (WATER; mnx:WATER), H2O, charge 0, SMILES [H]O[H]

The same reaction in each source database:
- MetaCyc RXN-23447: prostaglandin G1 + a reduced two electron carrier => prostaglandin H1 + an oxidized electron carrier + H2O
